Organism: Bacillus subtilis 168
Source: SubtiWiki functional category

Genes and their functions:
- ybfQ (BSU_02330): unknown
- yjdI (BSU_12060): maturation of tRNA
   product: Cys-tRNA(Pro) and Cys-tRNA(Cys) deacylase

The category is: tRNA modification and maturation/ based on similarity

Parent categories: Information processing > Protein synthesis, modification and degradation > Translation
